Curated chemical-gene interactions, Comparative Toxicogenomics Database
Organism: Bos

Effects on cell and tissue processes:
- the compound results in decreased membrane lipid catabolic process, in Brain (PMID 1884432)

Compound: afimoxifene (MeSH C016601)
